One subsystem of Oliveira2022 - GSM Model of the Xylella fastidiosa’s_iMS508 (BioModels MODEL2205020002), a genome-scale metabolic model of Xylella fastidiosa: 22 reactions and 19 genes.

- NADP+ + L-Aspartate 4-semialdehyde + Orthophosphate ⇌ NADPH + H+ + 4-Phospho-L-aspartate in the cytoplasmic. L-Aspartate4-semialdehyde+Orthophosphate+NADP+<=>4-Phospho-L-aspartate+NADPH+H+ (EC 1.2.1.11), encoded by asd [B9J09_RS07910].
- H2O + O-Phospho-L-serine → L-Serine + Orthophosphate in the periplasmic. O-Phospho-L-serine+H2O=>L-Serine+Orthophosphate (EC 3.1.3.3), encoded by B9J09_RS00940.
- L-Serine + CDP-diacylglycerol → CMP + Phosphatidylserine in the periplasmic. CDP-diacylglycerol+L-Serine=>CMP+Phosphatidylserine (EC 2.7.8.8), encoded by B9J09_RS01930.
- NADPH + L-Aspartate 4-semialdehyde + H+ → L-Homoserine + NADP+ in the cytoplasmic. L-Aspartate4-semialdehyde+NADPH+H+=>L-Homoserine+NADP+ (EC 1.1.1.3), encoded by B9J09_RS03795.
- L-Homoserine + ATP → ADP + O-Phospho-L-homoserine in the cytoplasmic. ATP+L-Homoserine=>ADP+O-Phospho-L-homoserine (EC 2.7.1.39), encoded by B9J09_RS03800.
- H2O + O-Phospho-L-homoserine → L-Threonine + Orthophosphate in the cytoplasmic. O-Phospho-L-homoserine+H2O=>L-Threonine+Orthophosphate (EC 4.2.3.1), encoded by B9J09_RS03805.
- L-Threonine → 2-Oxobutanoate + Ammonia in the cytoplasmic. L-Threonine=>2-Oxobutanoate+Ammonia (EC 4.3.1.19), encoded by B9J09_RS06075.
- 2-Phospho-D-glycerate ⇌ 3-Phospho-D-glycerate in the cytoplasmic. 2-Phospho-D-glycerate<=>3-Phospho-D-glycerate (EC 5.4.2.12, 5.4.2.11), encoded by gpmA [B9J09_RS05215].
- NAD+ + 3-Phospho-D-glycerate ⇌ 3-Phosphonooxypyruvate + NADH + H+ in the cytoplasmic. 3-Phospho-D-glycerate+NAD+<=>3-Phosphonooxypyruvate+NADH+H+ (EC 1.1.1.95), encoded by B9J09_RS03885.
- O-Phospho-L-serine + 2-Oxoglutarate ⇌ 3-Phosphonooxypyruvate + L-Glutamate in the cytoplasmic. O-Phospho-L-serine+2-Oxoglutarate<=>3-Phosphonooxypyruvate+L-Glutamate (EC 2.6.1.52), encoded by B9J09_RS03375.
- L-Aspartate 4-semialdehyde + NADH + H+ → L-Homoserine + NAD+ in the cytoplasmic. L-Aspartate4-semialdehyde+NADH+H+=>L-Homoserine+NAD+ (EC 1.1.1.3), encoded by B9J09_RS03795.
- Aminoacetone + CO2 → L-2-Amino-3-oxobutanoic acid in the cytoplasmic. Aminoacetone+CO2=>L-2-Amino-3-oxobutanoicacid (EC 1.1.1.381), encoded by B9J09_RS00620.
- L-Allothreonine + NADP+ ⇌ NADPH + H+ + L-2-Amino-3-oxobutanoic acid in the cytoplasmic. L-Allothreonine+NADP+<=>L-2-Amino-3-oxobutanoicacid+NADPH+H+ (EC 1.1.1.381), encoded by B9J09_RS00620.
- L-Aspartate + ATP → ADP + 4-Phospho-L-aspartate in the cytoplasmic. ATP+L-Aspartate=>ADP+4-Phospho-L-aspartate (EC 2.7.2.4), encoded by B9J09_RS03795.
- O-Phospho-L-serine + H2O → L-Serine + Orthophosphate in the cytoplasmic. O-Phospho-L-serine+H2O=>L-Serine+Orthophosphate (EC 3.1.3.3), encoded by B9J09_RS00940.
- CDP-diacylglycerol + L-Serine → Phosphatidylserine + CMP in the cytoplasmic. CDP-diacylglycerol+L-Serine=>CMP+Phosphatidylserine (EC 2.7.8.8), encoded by B9J09_RS01930.
- 5,10-Methylenetetrahydrofolate + Glycine + H2O ⇌ L-Serine + Tetrahydrofolate in the cytoplasmic. 5,10-Methylenetetrahydrofolate+Glycine+H2O<=>Tetrahydrofolate+L-Serine (EC 2.1.2.1), encoded by B9J09_RS09855.
- L-Serine + Indoleglycerol phosphate ⇌ D-Glyceraldehyde 3-phosphate + L-Tryptophan + H2O in the cytoplasmic. L-Serine+Indoleglycerolphosphate<=>L-Tryptophan+D-Glyceraldehyde3-phosphate+H2O (EC 4.2.1.20), encoded by B9J09_RS07885 and B9J09_RS07890.
- L-Serine → Ammonia + Pyruvate in the cytoplasmic. L-Serine=>Pyruvate+Ammonia (EC 4.3.1.17, 4.3.1.19), encoded by B9J09_RS06075.
- L-Serine + Hydrogen sulfide → L-Cysteine + H2O in the cytoplasmic. L-Serine+Hydrogensulfide=>L-Cysteine+H2O (EC 4.2.1.22), encoded by B9J09_RS02385.
- L-Serine + L-Homocysteine → L-Cystathionine + H2O in the cytoplasmic. L-Serine+L-Homocysteine=>L-Cystathionine+H2O (EC 4.2.1.22), encoded by B9J09_RS02385.
- Tetrahydrofolate + Glycine + NAD+ → 5,10-Methylenetetrahydrofolate + Ammonia + CO2 + NADH + H+ in the cytoplasmic. Glycine+Tetrahydrofolate+NAD+=>5,10-Methylenetetrahydrofolate+Ammonia+CO2+NADH+H+ (EC 1.4.4.2, 2.1.2.10, 1.8.1.4), encoded by (B9J09_RS07840 and gcvT [B9J09_RS00805] and B9J09_RS10170) or (B9J09_RS07840 and gcvT [B9J09_RS00805] and B9J09_RS07125).

Subsystem: Glycine, serine and threonine metabolism